Synergistic crosstalk between hypoxia and TGFB signaling pathway
Interactions between TGF-β type I receptor and hypoxia-inducible factor-α mediates a synergistic crosstalk leading to poor prognosis for patients with clear cell renal cell carcinoma. Pramod Mallikarjuna, et al. Cell Cycle. 2019;18(17):2141-2156. PMC6986558, Figure 5

Schematic illustration of synergistic crosstalk between hypoxia and TGF-β signaling pathway. VHL inhibits expression of ALK5 protein by targeting it for proteasomal degradation [], and expression of HIF-1α/2α under normoxic conditions. Hypoxic conditions increase the expression of HIF-1α/HIF-2α and ALK5. ALK5, through its kinase activity, increases the expression of HIF-1α/HIF-2α under normoxic conditions. Physical interaction between ALK5 and HIF-1α/HIF-2α produces a synergistic effect to promote tumor progression and leads to poor prognosis for patients with ccRCC.

Possible Homo sapiens genes, matched automatically to the figure's text: VHL, TGFB1, TGFB2, TGFB3, TGFBR1, EPAS1, HIF1A, SERPINE1, SLC2A1, SNAI1, CA9
